Regulog: GabR2 - Comamonadaceae
Species: Comamonadaceae
Database: RegPrecise 3
Biological process: Gamma-aminobutyrate utilization
Effector: Gamma-aminobutyric acid
Regulator family: GntR/MocR
Regulator type: Transcription factor
Genomes: Polaromonas sp. JS666 (5 genes); Rhodoferax ferrireducens DSM 15236 (7 genes); Polaromonas naphthalenivorans CJ2 (7 genes); Variovorax paradoxus S110 (6 genes)
Most common sites: CCATGTACAGCA-(6)-ACCCGCACAGTG-(17)-AGCTGTACATGG, GTATGTAGCGGT-(6)-GGCTGCACAGTG-(17)-ATCTGTATATGG, GTGTGTAGAGGT-(6)-GGCAGCACAGTA-(18)-ATCTGTATATGG, GTATGTACAGGA-(6)-ACCAGTACAGTC-(17)-CGGTGTACATGG

Regulated gene orthologs, most conserved first:
- gabT (Gamma-aminobutyrate:alpha-ketoglutarate aminotransferase (EC 2.6.1.19)): 4 of 4 genomes (Bpro_2912, Rfer_0592, Pnap_2630, Vapar_4695)
- gbtA (Predicted gamma-aminobutyrate ABC transporter, ATP-binding component): 4 of 4 genomes (Bpro_2913, Rfer_0593, Pnap_2631, Vapar_4696)
- gbtD (Predicted gamma-aminobutyrate ABC transporter, periplasmic binding protein): 4 of 4 genomes (Bpro_2914, Rfer_0594, Pnap_2632, Vapar_4697)
- gbtB (Predicted gamma-aminobutyrate ABC transporter, permease component): 4 of 4 genomes (Bpro_2915, Rfer_0595, Pnap_2633, Vapar_4698)
- gbtC (Predicted gamma-aminobutyrate ABC transporter, permease component): 4 of 4 genomes (Bpro_2916, Rfer_0596, Pnap_2634, Vapar_4699)
- speB (Agmatinase (EC 3.5.3.11)): 3 of 4 genomes (Rfer_0597, Pnap_2635, Vapar_4700)
- gabD (Succinate-semialdehyde dehydrogenase [NADP+] (EC 1.2.1.16)): 2 of 4 genomes (Rfer_0598, Pnap_2636)
